Organism: Homo sapiens
Source: CORUM
Cell line: COS-7 cells
Purification: coimmunoprecipitation; pull down
Reference: PMID 15143197

Subunits (3):
- LPAR2 (lysophosphatidic acid receptor 2): Lysophosphatidic acid receptor 2
- NHERF2 (NHERF family PDZ scaffold protein 2): Na(+)/H(+) exchange regulatory cofactor NHE-RF2
- PLCB3 (phospholipase C beta 3): 1-phosphatidylinositol 4,5-bisphosphate phosphodiesterase beta-3

Complex: LPAR2-NHERF2-PLCB3 complex
Synonyms: LPA(2)-NHERF2-PLC-beta3 complex
Functions: G protein-coupled receptor signaling pathway; regulation of lipid metabolic process
